Repressed expression of steroidogenic enzymes
Key event 495, AOP-Wiki

Level of organisation: Cellular
Cell type: Leydig cell
Component: process hormone biosynthetic process (GO:0042446), object testosterone (CHEBI:17347), action decreased
Upstream events: Glucocorticoid Receptor Agonist, Activation; Increase, Oxidative Stress
Downstream events: Reduction, Testosterone synthesis in Leydig cells; Decrease, circulating testosterone levels

Part of:
- Glucocorticoid Receptor (GR) Mediated Adult Leydig Cell Dysfunction Leading to Decreased Male Fertility (AOP 64, as key event)
- Emerging OPFRS reproductive outcome pathway (AOP 595, as key event)